MNXR167228: reaction in the MetaNetX namespace

Reaction: malonyl-CoA + (13Z,16Z,19Z,22Z)-octacosatetraenoyl-CoA + H(+) = CO2 + 3-oxo-(15Z,18Z,21Z,24Z)-triacontatetraenoyl-CoA + CoA
Mass and charge balanced.
Compounds:
- malonyl-CoA (MNXM1106093; chebi:57384), C24H33N7O19P3S, charge -5, SMILES CC(C)(COP(=O)([O-])OP(=O)([O-])OC[C@H]1O[C@@H](N2C=NC3=C2N=CN=C3N)[C@H](O)[C@@H]1OP(=O)([O-])[O-])[C@@H](O)C(=O)NCCC(=O)NCCSC(=O)CC(=O)[O-]
- (13Z,16Z,19Z,22Z)-octacosatetraenoyl-CoA (MNXM145940; chebi:74285), C49H78N7O17P3S, charge -4, SMILES CCCCC/C=C\C/C=C\C/C=C\C/C=C\CCCCCCCCCCCC(=O)SCCNC(=O)CCNC(=O)[C@H](O)C(C)(C)COP(=O)([O-])OP(=O)([O-])OC[C@H]1O[C@@H](N2C=NC3=C2N=CN=C3N)[C@H](O)[C@@H]1OP(=O)([O-])[O-]
- H(+) (MNXM1; mnx:PROTON), H, charge 1, SMILES [H+]
- CO2 (MNXM13; chebi:16526), CO2, charge 0, SMILES O=C=O
- 3-oxo-(15Z,18Z,21Z,24Z)-triacontatetraenoyl-CoA (MNXM146091; chebi:74286), C51H80N7O18P3S, charge -4, SMILES CCCCC/C=C\C/C=C\C/C=C\C/C=C\CCCCCCCCCCCC(=O)CC(=O)SCCNC(=O)CCNC(=O)[C@H](O)C(C)(C)COP(=O)([O-])OP(=O)([O-])OC[C@H]1O[C@@H](N2C=NC3=C2N=CN=C3N)[C@H](O)[C@@H]1OP(=O)([O-])[O-]
- CoA (MNXM727276; chebi:57287), C21H32N7O16P3S, charge -4, SMILES CC(C)(COP(=O)([O-])OP(=O)([O-])OC[C@H]1O[C@@H](N2C=NC3=C2N=CN=C3N)[C@H](O)[C@@H]1OP(=O)([O-])[O-])[C@@H](O)C(=O)NCCC(=O)NCCS

The same reaction in each source database:
- Rhea 36911: (13Z,16Z,19Z,22Z)-octacosatetraenoyl-CoA + malonyl-CoA + H(+) = 3-oxo-(15Z,18Z,21Z,24Z)-triacontatetraenoyl-CoA + CO2 + CoA
